# BLOC-1 related complex subunit 5
KEGG ortholog K20819
Symbol: BORCS5, LOH12CR1

Pathways
* Lysosome (map04142)

Functional classification
* KEGG Orthology (KO) > Brite Hierarchies > Protein families: genetic information processing > Membrane trafficking
* Membrane trafficking > Endosome - Lysosome transport > Arf GTPases and associated proteins > BLOC-one-related complex (BORC)

Genes in model organisms
* Homo sapiens (human): BORCS5
* Mus musculus (house mouse): Borcs5
* Drosophila melanogaster (fruit fly): BORCS5
* Caenorhabditis elegans (nematode): sam-4
* Rattus norvegicus (rat): Borcs5
* Danio rerio (zebrafish): borcs5

References
* Montpetit A et al. A detailed transcriptional map of the chromosome 12p12 tumour suppressor locus. Eur J Hum Genet 10:62-71 (2002) doi:10.1038/sj.ejhg.5200766
